Olfr1154 (MGI:MGI:3030988)
GO-CAM causal activity model. Organism: Mus musculus.

Annotated activities:
- Or9m1 acts causally upstream of or within sensory perception of smell [sequence alignment: PMID 14611657]
- Or9m1 acts causally upstream of or within G protein-coupled receptor signaling pathway [sequence alignment: PMID 14611657]
- Or9m1 has olfactory receptor activity [sequence alignment: PMID 14611657]
Other statements:
- Or9m1 (located in membrane) [sequence alignment: PMID 14611657]